EC 2.1.1.187: 23S rRNA (guanine745-N1)-methyltransferase (BRENDA)
Reaction: S-adenosyl-L-methionine + guanine745 in 23S rRNA = S-adenosyl-L-homocysteine + N1-methylguanine745 in 23S rRNA
Class: Transferases > Transferring one-carbon groups > Methyltransferases
Synonyms: 23S rRNA m1G745 methyltransferase, 23S rRNA:m1G745 methyltransferase, ribosomal RNA(m1G)-methylase, RlmA, RlmA(I), RlmAI, RlmAI methyltransferase, rRNA large subunit methyltransferase I, rRNA(m1G)methylase, YebH

Isaksson, L.A. Partial purification of ribosomal RNA(m1G)- and rRNA(m2G)-methylases from Escherichia coli and demonstration of some proteins affecting their apparent activity (1973), Biochim. Biophys. Acta, 312, 122-133.
Organisms: Escherichia coli
Protein: rlmA (P36999)
Purification: partial
Names used: ribosomal RNA(m1G)-methylase; rRNA(m1G)methylase

Hansen, L.H.; Kirpekar, F.; Douthwaite, S. Recognition of nucleotide G745 in 23 S ribosomal RNA by the RrmA methyltransferase (2001), J. Mol. Biol., 310, 1001-1010.
Organisms: Escherichia coli
Protein: rlmA (P36999)
Natural substrates and products: S-adenosyl-L-methionine + guanine745 in 23S rRNA -> S-adenosyl-L-homocysteine + N1-methylguanine745 in 23S rRNA
Substrates and products: S-adenosyl-L-methionine + guanine745 in 23S rRNA -> S-adenosyl-L-homocysteine + N1-methylguanine745 in 23S rRNA (methylation of the N1 position of nucleotide G745 in hairpin 35 of Escherichia coli 23S ribosomal RNA. Progressive truncation of the rRNA substrate shows that structures in stem-loops 33, 34 and 35 are required for methylation by RrmA. Multiple contacts between nucleotides in these stem-loops and RrmA are confirmed in footprinting experiments. No other RrmA contact is evident elsewhere in the rRNA. The RrmA contact sites on the rRNA are inaccessible in ribosomal particles and, consistent with this, 50S subunits or 70S ribosomes are not substrates for RrmA methylation. Methylate their target nucleotides only in the free RNA)
Function: malfunction (lack of G745 methylation results in reduced rates of protein synthesis and growth. Addition of recombinant plasmid-encoded rrmA to an rrmA-defficient strain remedies these defects)

Liu, M.; Douthwaite, S. Methylation at nucleotide G745 or G748 in 23S rRNA distinguishes gram-negative from gram-positive bacteria (2002), Mol. Microbiol., 44, 195-204.
Organisms: Acinetobacter sp., Acinetobacter sp. ADP1, Azotobacter vinelandii, Dickeya chrysanthemi, Klebsiella aerogenes, Proteus mirabilis, Pseudomonas fluorescens, Pseudomonas putida, Shewanella putrefaciens, Escherichia coli, Pseudomonas stutzeri, Pseudomonas syringae
Protein: rrmA (Q9AEP4) (comparative analysis of the RlmAI/RlmAII methyltransferase sequences. Gram-negative sequences align with RlmAI and the Gram-positives sequences with RlmAII) [Acinetobacter sp., Acinetobacter sp. ADP1]; rrmA (C1DSW3) (comparative analysis of the RlmAI/RlmAII methyltransferase sequences. Gram-negative sequences align with RlmAI and the Gram-positives sequences with RlmAII) [Azotobacter vinelandii]; comparative analysis of the RlmAI/RlmAII methyltransferase sequences. Gram-negative sequences align with RlmAI and the Gram-positives sequences with RlmAII [Dickeya chrysanthemi, Klebsiella aerogenes, Proteus mirabilis, Pseudomonas fluorescens, Pseudomonas putida, Shewanella putrefaciens]; rlmA (P36999) (comparative analysis of the RlmAI/RlmAII methyltransferase sequences. Gram-negative sequences align with RlmAI and the Gram-positives sequences with RlmAII) [Escherichia coli]; rrmA (A4VMZ0) (comparative analysis of the RlmAI/RlmAII methyltransferase sequences. Gram-negative sequences align with RlmAI and the Gram-positives sequences with RlmAII) [Pseudomonas stutzeri]; rrmA (Q48F48) (comparative analysis of the RlmAI/RlmAII methyltransferase sequences. Gram-negative sequences align with RlmAI and the Gram-positives sequences with RlmAII) [Pseudomonas syringae]
Natural substrates and products: S-adenosyl-L-methionine + guanine745 in 23S rRNA -> S-adenosyl-L-homocysteine + N1-methylguanine745 in 23S rRNA (Gram-negative 23 S rRNAs are methylated at G745. 23S rRNA of Gram-positives is methylated at G748. The position of an RNA methylation defines a sharp division between the Gram-negative and Gram-positive bacteria. Specificity of methylation is determined solely by the methyltransferase enzyme and is independent of the origin of the rRNA substrate) [Shewanella putrefaciens, Acinetobacter sp., Escherichia coli, Acinetobacter sp. ADP1]; S-adenosyl-L-methionine + guanine745 in 23S rRNA -> S-adenosyl-L-homocysteine + N1-methylguanine745 in 23S rRNA (Gram-negative 23 S rRNAs are methylated at G745. 23S rRNA of Gram-positives is methylated at G748. The position of an RNA methylation defines a sharp division between the Gram-negative and Gram-positive bacteria. Specificity of methylation is determined solely by the methyltransferase enzyme and is independent of the origin of the rRNA substrate. Azotobacter vinelandii shows intrinsic 23S rRNA methylation at G745. No methylation is determined with the recombinant protein in vivo or in vitro) [Azotobacter vinelandii]; S-adenosyl-L-methionine + guanine745 in 23S rRNA -> S-adenosyl-L-homocysteine + N1-methylguanine745 in 23S rRNA (Gram-negative 23 S rRNAs are methylated at G745. 23S rRNA of Gram-positives is methylated at G748. The position of an RNA methylation defines a sharp division between the Gram-negative and Gram-positive bacteria. Specificity of methylation is determined solely by the methyltransferase enzyme and is independent of the origin of the rRNA substrate. Enterobacter aerogenes shows intrinsic 23S rRNA methylation at G745. No methylation is determined with the recombinant protein in vivo or in vitro) [Klebsiella aerogenes]; S-adenosyl-L-methionine + guanine745 in 23S rRNA -> S-adenosyl-L-homocysteine + N1-methylguanine745 in 23S rRNA (Gram-negative 23 S rRNAs are methylated at G745. 23S rRNA of Gram-positives is methylated at G748. The position of an RNA methylation defines a sharp division between the Gram-negative and Gram-positive bacteria. Specificity of methylation is determined solely by the methyltransferase enzyme and is independent of the origin of the rRNA substrate. Erwinia crysanthemi shows intrinsic 23S rRNA methylation at G745. No methylation is determined with the recombinant protein in vivo or in vitro) [Dickeya chrysanthemi]; S-adenosyl-L-methionine + guanine745 in 23S rRNA -> S-adenosyl-L-homocysteine + N1-methylguanine745 in 23S rRNA (Gram-negative 23 S rRNAs are methylated at G745. 23S rRNA of Gram-positives is methylated at G748. The position of an RNA methylation defines a sharp division between the Gram-negative and Gram-positive bacteria. Specificity of methylation is determined solely by the methyltransferase enzyme and is independent of the origin of the rRNA substrate. Proteus mirabilis shows intrinsic 23S rRNA methylation at G745. No methylation is determined with the recombinant protein in vivo or in vitro) [Proteus mirabilis]; S-adenosyl-L-methionine + guanine745 in 23S rRNA -> S-adenosyl-L-homocysteine + N1-methylguanine745 in 23S rRNA (Gram-negative 23 S rRNAs are methylated at G745. 23S rRNA of Gram-positives is methylated at G748. The position of an RNA methylation defines a sharp division between the Gram-negative and Gram-positive bacteria. Specificity of methylation is determined solely by the methyltransferase enzyme and is independent of the origin of the rRNA substrate. Pseudomonas fluorescens shows intrinsic 23S rRNA methylation at G745. No methylation is determined with the recombinant protein in vivo or in vitro) [Pseudomonas fluorescens]; S-adenosyl-L-methionine + guanine745 in 23S rRNA -> S-adenosyl-L-homocysteine + N1-methylguanine745 in 23S rRNA (Gram-negative 23 S rRNAs are methylated at G745. 23S rRNA of Gram-positives is methylated at G748. The position of an RNA methylation defines a sharp division between the Gram-negative and Gram-positive bacteria. Specificity of methylation is determined solely by the methyltransferase enzyme and is independent of the origin of the rRNA substrate. Pseudomonas putida shows intrinsic 23S rRNA methylation at G745. No methylation is determined with the recombinant protein in vivo or in vitro) [Pseudomonas putida]
Natural substrates and products: S-adenosyl-L-methionine + guanine745 in 23S rRNA -> S-adenosyl-L-homocysteine + N1-methylguanine745 in 23S rRNA (Gram-negative 23 S rRNAs are methylated at G745. 23S rRNA of Gram-positives is methylated at G748. The position of an RNA methylation defines a sharp division between the Gram-negative and Gram-positive bacteria. Specificity of methylation is determined solely by the methyltransferase enzyme and is independent of the origin of the rRNA substrate. Pseudomonas stutzeri shows intrinsic 23S rRNA methylation at G745. No methylation is determined with the recombinant protein in vivo or in vitro) [Pseudomonas stutzeri]; S-adenosyl-L-methionine + guanine745 in 23S rRNA -> S-adenosyl-L-homocysteine + N1-methylguanine745 in 23S rRNA (Gram-negative 23 S rRNAs are methylated at G745. 23S rRNA of Gram-positives is methylated at G748. The position of an RNA methylation defines a sharp division between the Gram-negative and Gram-positive bacteria. Specificity of methylation is determined solely by the methyltransferase enzyme and is independent of the origin of the rRNA substrate. Pseudomonas syringae shows intrinsic 23S rRNA methylation at G745. No methylation is determined with the recombinant protein in vivo or in vitro) [Pseudomonas syringae]
pH optimum: 7.5 (assay at) [Pseudomonas fluorescens, Klebsiella aerogenes, Pseudomonas putida, Proteus mirabilis, Dickeya chrysanthemi, Shewanella putrefaciens, Azotobacter vinelandii, Pseudomonas stutzeri, Pseudomonas syringae, Acinetobacter sp., Escherichia coli]
Temperature optimum: 37 °C (assay at) [Pseudomonas fluorescens, Klebsiella aerogenes, Pseudomonas putida, Proteus mirabilis, Dickeya chrysanthemi, Shewanella putrefaciens, Azotobacter vinelandii, Pseudomonas stutzeri, Pseudomonas syringae, Acinetobacter sp., Escherichia coli]
Names used: RlmA (ambiguous) [Escherichia coli]; RlmAI [Pseudomonas fluorescens, Klebsiella aerogenes, Pseudomonas putida, Proteus mirabilis, Dickeya chrysanthemi, Shewanella putrefaciens, Azotobacter vinelandii, Pseudomonas stutzeri, Pseudomonas syringae, Acinetobacter sp., Escherichia coli]; rRNA large subunit methyltransferase I [Pseudomonas fluorescens, Klebsiella aerogenes, Pseudomonas putida, Proteus mirabilis, Dickeya chrysanthemi, Shewanella putrefaciens, Azotobacter vinelandii, Pseudomonas stutzeri, Pseudomonas syringae, Acinetobacter sp., Escherichia coli]

Bujnicki, J.M.; Blumenthal, R.M.; Rychlewski, L. Sequence analysis and structure prediction of 23S rRNA:m1G methyltransferases reveals a conserved core augmented with a putative Zn-binding domain in the N-terminus and family-specific elaborations in the C-terminus (2002), J. Mol. Microbiol. Biotechnol., 4, 93-99.
Organisms: Escherichia coli
Protein: rlmA (P36999)
Substrates and products: S-adenosyl-L-methionine + guanine745 in 23S rRNA -> S-adenosyl-L-homocysteine + N1-methylguanine745 in 23S rRNA (methylated guanines are located in hairpin 35, in domain II of prokaryotic 23S rRNA. RrmA possesses two regions that may be responsible for specific interactions with their target nucleic acid sequences: a putative Zn-finger domain in the N-terminus and the variable domain close to the C-terminus, which indicates that the enzyme exhibits the primary structural organization distinct from other nucleic acid MTases, despite sharing the common catalytic domain)
Function: malfunction (mutant lacking N1-methylation of G745 exhibits increased resistance to viomycin in addition to severe defects of growth characteristics)
Names used: 23S rRNA:m1G745 methyltransferase

Das, K.; Acton, T.; Chiang, Y.; Shih, L.; Arnold, E.; Montelione, G.T. Crystal structure of RlmAI: implications for understanding the 23S rRNA G745/G748-methylation at the macrolide antibiotic-binding site (2004), Proc. Natl. Acad. Sci. USA, 101, 4041-4046.
Organisms: Escherichia coli
Protein: rlmA (P36999)
Subunits: dimer (2 * 31500)
Molecular weight: 31500 Da (2 * 31500)
Crystal structure: hanging drop vapor diffusion techniques at 22°C, crystal structure of RlmAI at 2.8 A resolution. The crystal structure of RlmAI has a well defined and largely positively charged W-shaped RNA-binding cleft formed by asymmetric dimerization
Names used: RlmA(I)

Liu, M.; Novotny, G.W.; Douthwaite, S. Methylation of 23S rRNA nucleotide G745 is a secondary function of the RlmAI methyltransferase (2004), RNA, 10, 1713-1720.
Organisms: Acinetobacter sp.
Protein: rrmA (Q9AEP4)
Function: malfunction (slow growth of the Acinetobacter rlmAI knockout. The growth defect of the Acinetobacter rlmAI knockout is lost during serial passaging of the strain on agar plates. None of the Acinetobacter or Escherichia coli cells tested has regained their ability to methylate G745, and all are thus pseudorevertants. The putative second-site mutations are possibly not rescuing the lack of G745 methylation, but are perhaps compensating for some other function of RlmAI. Cell growth is not dependent on G745 methylation, and the RlmAI methyltransferase therefore has another primary function)
Cloning: expression in Escherichia coli
Names used: RlmAI methyltransferase

Gustafsson, C.; Persson, B.C. Identification of the rrmA gene encoding the 23S rRNA m1G745 methyltransferase in Escherichia coli and characterization of an m1G745-deficient mutant (1998), J. Bacteriol., 180, 359-365.
Organisms: Escherichia coli
Protein: rlmA (P36999)
Natural substrates and products: S-adenosyl-L-methionine + guanine745 in 23S rRNA -> S-adenosyl-L-homocysteine + N1-methylguanine745 in 23S rRNA (the methylation at guanine745 is confined to Gram-negative bacteria)
Substrates and products: S-adenosyl-L-methionine + guanine745 in 23S rRNA -> S-adenosyl-L-homocysteine + N1-methylguanine745 in 23S rRNA
Function: malfunction (a mutant deficient in N1-methylguanine745 modification shows a 40% decreased growth rate in rich media, a drastic reduction in loosely coupled ribosomes, a 20% decreased polypeptide chain elongation rate, and increased resistance to the ribosome binding antibiotic viomycin)
Names used: 23S rRNA m1G745 methyltransferase; YebH